ModelSEED model template for fungi. Each reaction is followed by the functional roles that bring it into a model.

H2O + Acetamide => NH3 + Acetate (rxn00231; conditional)
  requires: Aliphatic amidase amiE (EC 3.5.1.4)
ATP + NH3 + Undecaprenyl-diphospho-N-acetylmuramoyl-(N-acetylglucosamine)-L-alanyl-D-glutamyl-L-lysyl-D-alanyl-D-alanine => ADP + Phosphate + H+ + Undecaprenyl-diphospho-N-acetylmuramoyl-(N-acetylglucosamine)-L-alanyl-D-glutaminyl-L-lysyl-D-alanyl-D-alanine (rxn03406; conditional)
  requires: Glutamine synthetase type I (EC 6.3.1.2)
ATP + NH3 + Undecaprenyl-diphospho-N-acetylmuramoyl--N-acetylglucosamine-L-ala-D-glu-meso-2-6-diaminopimeloyl-D-ala-D-ala => ADP + Phosphate + H+ + Undecaprenyl-diphospho-N-acetylmuramoyl-(N-acetylglucosamine)-L-alanyl-D-glutaminyl-meso-2,6-diaminopimeloyl-D-alanyl-D-alanine (rxn03409; conditional)
  requires: Glutamine synthetase type I (EC 6.3.1.2)
NH3 [outside] <=> NH3 [inside] (rxn05466; conditional)
  requires: Ammonium transporter
Quinol + 2 NO <=> H2O + Chinone + Nitrous oxide (rxn11932; conditional)
  requires: Nitric-oxide reductase (EC 1.7.99.7), quinol-dependent
NADH + H+ + Nitrous oxide => H2O + NAD + N2 (rxn11937; conditional)
  requires: Nitrous-oxide reductase (EC 1.7.99.6)
H2O + Allantoin <=> H+ + Allantoate (rxn01748; conditional)
  requires: Allantoinase (EC 3.5.2.5)
H2O + Cyanate => Carbamate (rxn05063; conditional)
  requires: Cyanate hydratase (EC 4.2.1.104)
H+ [outside] + Nitrite [outside] <=> H+ [inside] + Nitrite [inside] (rxn05625; conditional)
  requires: Nitrate/nitrite transporter OR formate/nitrite transporter family protein OR Formate/nitrite family of transporters OR (Nitrate reductase cytochrome c550-type subunit AND Polyferredoxin NapH (periplasmic nitrate reductase) AND Ferredoxin-type protein NapG (periplasmic nitrate reductase) AND Cytochrome c-type protein NapC) OR Periplasmic nitrate reductase precursor (EC 1.7.99.4) OR Assimilatory nitrate reductase large subunit (EC:1.7.99.4) OR Respiratory nitrate reductase subunit, conjectural (EC 1.7.99.4) OR (Respiratory nitrate reductase delta chain (EC 1.7.99.4) AND Respiratory nitrate reductase beta chain (EC 1.7.99.4) AND Respiratory nitrate reductase gamma chain (EC 1.7.99.4) AND Respiratory nitrate reductase alpha chain (EC 1.7.99.4)) OR Nitrite reductase [NAD(P)H] large subunit (EC 1.7.1.4) OR Respiratory nitrate reductase alpha chain (EC 1.7.99.4) OR Respiratory nitrate reductase beta chain (EC 1.7.99.4) OR Respiratory nitrate reductase delta chain (EC 1.7.99.4) OR Respiratory nitrate reductase gamma chain (EC 1.7.99.4) OR (Assimilatory nitrate reductase large subunit (EC:1.7.99.4) AND Nitrite reductase [NAD(P)H] large subunit (EC 1.7.1.4) AND Nitrite reductase [NAD(P)H] small subunit (EC 1.7.1.4))
H+ [outside] + Nitrate [outside] => H+ [inside] + Nitrate [inside] (rxn05627; conditional)
  requires: Nitrate/nitrite transporter OR (Nitrate reductase cytochrome c550-type subunit AND Polyferredoxin NapH (periplasmic nitrate reductase) AND Ferredoxin-type protein NapG (periplasmic nitrate reductase) AND Cytochrome c-type protein NapC) OR Periplasmic nitrate reductase precursor (EC 1.7.99.4) OR Assimilatory nitrate reductase large subunit (EC:1.7.99.4) OR Respiratory nitrate reductase subunit, conjectural (EC 1.7.99.4) OR (Respiratory nitrate reductase delta chain (EC 1.7.99.4) AND Respiratory nitrate reductase beta chain (EC 1.7.99.4) AND Respiratory nitrate reductase gamma chain (EC 1.7.99.4) AND Respiratory nitrate reductase alpha chain (EC 1.7.99.4)) OR Nitrite reductase [NAD(P)H] large subunit (EC 1.7.1.4) OR Respiratory nitrate reductase alpha chain (EC 1.7.99.4) OR Respiratory nitrate reductase beta chain (EC 1.7.99.4) OR Respiratory nitrate reductase delta chain (EC 1.7.99.4) OR Respiratory nitrate reductase gamma chain (EC 1.7.99.4) OR (Assimilatory nitrate reductase large subunit (EC:1.7.99.4) AND Nitrite reductase [NAD(P)H] large subunit (EC 1.7.1.4) AND Nitrite reductase [NAD(P)H] small subunit (EC 1.7.1.4))
Urea [outside] <=> Urea [inside] (rxn05667; conditional)
  requires: Eukaryotic-type low-affinity urea transporter OR Urea channel UreI
H+ [outside] + Allantoin [outside] <=> H+ [inside] + Allantoin [inside] (rxn05682; conditional)
  requires: Cytosine/purine/uracil/thiamine/allantoin permease family protein OR Allantoin permease
H+ [outside] + Cyanate [outside] <=> H+ [inside] + Cyanate [inside] (rxn10132; conditional)
  requires: Cyanate transport protein CynX

Name of this pathway: Nitrogen Metabolism